Meis1: innate immunity interactions
Curated in InnateDB. Organism: Mus musculus.

Complex of 3 interactors (transcriptional regulation; SOX3 dna). electrophoretic mobility shift assay, PMID 19799567
Hoxa11 physically interacts with Meis1 (physical interaction). two hybrid, PMID 16087734; two hybrid, PMID 15617687; unspecified method, PMID 12520008
Hoxa13 physically interacts with Meis1 (physical interaction). two hybrid, PMID 16087734; coimmunoprecipitation, PMID 15617687
Hoxa9 physically interacts with Meis1 (physical interaction). two hybrid, PMID 16087734; two hybrid, PMID 15617687
Hoxd13 interacts with Meis1 (physical association). two hybrid, PMID 16087734; two hybrid, PMID 15617687
Meis1 interacts with Gata2 (physical association; Gata2 dna, Meis1 dna). chromatin immunoprecipitation assay, bone marrow, PMID 21186366
Meis1 interacts with Ldb1 (transcriptional regulation; Meis1 dna). chromatin immunoprecipitation assay, bone marrow, PMID 21186366
Meis1 interacts with Tal1 (physical association; Tal1 dna, Meis1 dna). chromatin immunoprecipitation assay, bone marrow, PMID 21186366
PBX1 interacts with Meis1 (physical association). anti tag coimmunoprecipitation, fibroblast, embryonic fibroblast cell line, PMID 21900201